MNXR136676: Methyl beta-D-galactoside transport in via proton symport

Reaction: PMF [side 1] + methyl beta-D-galactoside [side 1] = PMF [side 2] + methyl beta-D-galactoside [side 2]
Mass and charge balanced. Transport between compartments.
Compounds:
- PMF (MNXM01; mnx:PMF), H, charge 1, SMILES [H+]
- methyl beta-D-galactoside (MNXM3304; chebi:17540), C7H14O6, charge 0, SMILES CO[C@@H]1O[C@H](CO)[C@H](O)[C@H](O)[C@H]1O

The same reaction in each source database:
- ModelSEED rxn11404 (Methyl beta-D-galactoside transport in via proton symport): H+ [outside] + Methyl beta-D-galactoside [outside] = H+ [inside] + Methyl beta-D-galactoside [inside]
